Organisms with evidence: Vanilla planifolia
Source: MetaCyc

Reaction steps:
1. 4-coumarate + H2O => 4-hydroxybenzaldehyde + acetate (EC 3.7.1.-)
   enzyme: 4-hydroxybenzaldehyde synthase, gene not recorded; activated by L-dithiothreitol
   enzyme: 4-hydrobenzaldehyde synthase, gene not recorded; inhibited by L-ascorbate
   enzyme: 4-hydrobenzaldehyde synthase [Vanilla planifolia], encoded by 4HBS
2. 4-hydroxybenzaldehyde + a reduced [NADPH-hemoprotein reductase] + oxygen => 3,4-dihydroxybenzaldehyde + an oxidized [NADPH-hemoprotein reductase] + H2O (EC 1.14.14.1)
   enzyme: 4-hydroxybenzaldehyde monooxygenase, gene not recorded
   enzyme: 4-hydroxybenzaldehyde monooxygenase [Vanilla planifolia], encoded by P450 monooxygenase
3. S-adenosyl-L-methionine + 3,4-dihydroxybenzaldehyde => H+ + vanillin + S-adenosyl-L-homocysteine (EC 2.1.1.-)
   enzyme: 3,4-dihydroxybenzaldehyde-O-methyltransferase [Vanilla planifolia], encoded by OMT (Q6Q796)

Genes (3): 4HBS, P450 monooxygenase, OMT

The pathway described above is: vanillin biosynthesis I

Identifier: PWY-5665
Pathway class: Vanillin Biosynthesis
Expected taxonomic range: Asparagales
Expected taxonomic range: Asparagales
